Equation: L-glutamate + O2 + H2O = 2-oxoglutarate + H2O2 + NH4(+)
Left side:
- L-glutamate [L-glutamate(1−)]: CHEBI:29985; formula C5H8NO4, charge -1; SMILES [NH3+][C@@H](CCC(=O)[O-])C(=O)[O-]
- O2 [dioxygen]: CHEBI:15379; formula O2, charge 0; SMILES O=O
- H2O [water]: CHEBI:15377; formula H2O, charge 0; SMILES O
Right side:
- 2-oxoglutarate [2-oxoglutarate(2−)]: CHEBI:16810; formula C5H4O5, charge -2; SMILES O=C([O-])CCC(=O)C(=O)[O-]
- H2O2 [hydrogen peroxide]: CHEBI:16240; formula H2O2, charge 0; SMILES OO
- NH4(+) [ammonium]: CHEBI:28938; formula H4N, charge 1; SMILES [NH4+]
Reaction SMILES (left to right): [NH3+][C@@H](CCC(=O)[O-])C(=O)[O-].O=O.[H]O[H]>>O=C([O-])CCC(=O)C(=O)[O-].[H]OO[H].[H][N+]([H])([H])[H]
Status: approved, chemically balanced.
Specific form of: an L-alpha-amino acid + O2 + H2O = a 2-oxocarboxylate + H2O2 + NH4(+) (RHEA:13781)

Enzymes curated in Swiss-Prot (8 proteins, 8 organisms):
- Bungarus fasciatus (Banded krait) (Pseudoboa fasciata): (A8QL52; experimental; PMID:19393676)
- Daboia siamensis (Eastern Russel's viper) (Daboia russelii siamensis): (Q4F867; experimental; PMID:19523971)
- Hebeloma cylindrosporum: (S4S6Z0; physiological direction left-to-right; experimental; PMID:30631897, PMID:32852125, PMID:39152524)
- Rhodococcus opacus (Nocardia opaca): (Q8VPD4; experimental)
- Streptomyces diastatochromogenes: lgoX (A0A1B1PF34; experimental; PMID:27999974)
- Streptomyces sp: lgoX (Q8L3C7; experimental; PMID:14769868, PMID:22197816)
- Streptomyces viridosporus (strain ATCC 14672 / DSM 40746 / JCM 4963 / KCTC 9882 / NRRL B-12104 / FH 1290) (Streptomyces ghanaensis): lgoX (D6A5I3; experimental; PMID:24657922, PMID:27693490)
- Vipera berus berus (Common viper): (P0C2D7; experimental; PMID:16574513)

Literature: PMID:39152524, PMID:24738050, PMID:18504575

Enzyme classification: EC 1.4.3.11, L-glutamate oxidase
Gene Ontology function: GO:0050025 L-glutamate oxidase activity
Cross-references: MetaCyc L-GLUTAMATE-OXIDASE-RXN; KEGG R00250
Comment: Published in: Kusakabe H, Midorikawa Y, Fujishima T, Kuninaka A, Yoshino H. Purification and properties of a new enzyme, L-glutamate oxidase, from Streptomyces sp. X-119-6 grown on wheat bran. Agric. Biol. Chem. 47(6) (1983) 1323-1328.
Rhea entry RHEA:20728.
